MNXR194944: acetoacetyl-CoA synthase

Reaction: acetoacetyl-CoA + CoA = 2 malonyl-CoA
Not balanced or not checked.
Compounds:
- acetoacetyl-CoA (MNXM1103802; chebi:57286), C25H36N7O18P3S, charge -4, SMILES CC(=O)CC(=O)SCCNC(=O)CCNC(=O)[C@H](O)C(C)(C)COP(=O)([O-])OP(=O)([O-])OC[C@H]1O[C@@H](N2C=NC3=C2N=CN=C3N)[C@H](O)[C@@H]1OP(=O)([O-])[O-]
- CoA (MNXM727276; chebi:57287), C21H32N7O16P3S, charge -4, SMILES CC(C)(COP(=O)([O-])OP(=O)([O-])OC[C@H]1O[C@@H](N2C=NC3=C2N=CN=C3N)[C@H](O)[C@@H]1OP(=O)([O-])[O-])[C@@H](O)C(=O)NCCC(=O)NCCS
- malonyl-CoA (MNXM1106093; chebi:57384), C24H33N7O19P3S, charge -5, SMILES CC(C)(COP(=O)([O-])OP(=O)([O-])OC[C@H]1O[C@@H](N2C=NC3=C2N=CN=C3N)[C@H](O)[C@@H]1OP(=O)([O-])[O-])[C@@H](O)C(=O)NCCC(=O)NCCSC(=O)CC(=O)[O-]
EC numbers: 2.3.1.194 (acetoacetyl-CoA synthase)

The same reaction in each source database:
- SABIO-RK 15507: 2 Malonyl-CoA = Coenzyme A + Acetoacetyl-CoA
